enabled by DNF1 Scer
Organism: Saccharomyces cerevisiae S288C
Type: Gene Ontology causal activity model

Activities:
1. glycosylceramide flippase activity, enabled by DNF1 [PMID 33060204]
   input: glycosylceramide [PMID 33060204]
   occurs in: plasma membrane [PMID 33060204]
   part of: ceramide translocation [PMID 33060204]

Gene products: DNF1